Organism: Mus musculus
Assembly: Homotetramer

Components:
1. beta-D-fructofuranose 1,6-bisphosphate (CHEBI:28013)
2. Pklr (Pyruvate kinase PKLR, UniProt P53657-2), 4 copies

EC: 2.7.1.40
Rhea reactions: RHEA:18157
Evidence: biological system reconstruction evidence based on orthology evidence used in manual assertion (ECO:0005544)
References: PMID 23270483

Complex: PKL pyruvate kinase complex
Complex Portal accession: CPX-3097
Also called: L-PYK pyruvate kinase complex

A pyruvate kinase that catalyzes the phosphotransfer reaction between phosphoenolpyruvate (PEP, CHEBI:18021) and ADP (CHEBI:16761), producing pyruvate (CHEBI:15361) and ATP (CHEBI:15422), the final step in glycolysis. Provides key regulation for maintaining the balance between gluconeogenesis and glycolysis. Expressed predominantly in liver.

Properties: Allosterically activated by fructose 1,6-bisphosphate (FBP, CHEBI:28013) and low pH. Allosterically inhibited by ATP, alanine, and phenylalanine. Inhibited by phosphorylation at Ser12.

Gene Ontology: pyruvate kinase activity (GO:0004743); glycolytic process (GO:0006096); pyruvate kinase complex (GO:1902912)